Reaction: 2-Oxoglutarate + 3-Hydroxy-L-kynurenine <-> L-Glutamate + 4-(2-Amino-3-hydroxyphenyl)-2,4-dioxobutanoate (SABIO-RK)